An enzyme

[Reaction]
- ATP + H2O + chloroplast-protein[side 1] = ADP + phosphate + chloroplast-protein[side 2]

[Substrates]
- ATP; H2O; chloroplast-protein[side 1]

[Products]
- ADP; phosphate; chloroplast-protein[side 2]

This enzyme is chloroplast protein-transporting ATPase.
EC 7.4.2.4
Class: Translocases > Catalysing the translocation of amino acids and peptides > Linked to the hydrolysis of a nucleoside triphosphate
Systematic name: ATP phosphohydrolase (chloroplast protein-importing)

[Comment]
- A non-phosphorylated, non-ABC (ATP-binding cassette) ATPase that is involved in protein transport. Involved in the transport of proteins or preproteins into chloroplast stroma (several ATPases may participate in this process).

[History]
- EC 7.4.2.4 created 2000 as EC 3.6.3.52, transferred 2018 to EC 7.4.2.4

[References]
- Cline K et al. Protein-specific energy requirements for protein transport across or into thylakoid membranes. Two lumenal proteins are transported in the absence of ATP. J Biol Chem 267:2688-96 (1992) PMID:1733965
- Nakai M et al. Identification of the SecA protein homolog in pea chloroplasts and its possible involvement in thylakoidal protein transport. J Biol Chem 269:31338-41 (1994) PMID:7989297
- Scott SV and Theg SM. A new chloroplast protein import intermediate reveals distinct translocation machineries in the two envelope membranes: energetics and mechanistic implications. J Cell Biol 132:63-75 (1996) PMID:8567731
